Prcp: innate immunity interactions
Curated in InnateDB. Organism: Mus musculus.

Irf8 interacts with Prcp (physical association; Prcp dna). chromatin immunoprecipitation array, macrophage, ascites, PMID 21731497